ONO AE 248
organism not stated, Comparative Toxicogenomics Database, MeSH C121546

Interactions in context:
- ONO AE 248 binds to and results in increased activity of PTGER3 protein (PMID 11375261, 17275922)

Effects on cell and tissue processes:
- ONO AE 248 results in increased cell death, in Neutrophils (PMID 10947062)
